Pathway figure: Clinical utility of ramucirumab in advanced gastric cancer
Paper: Clinical utility of ramucirumab in advanced gastric cancer. Matthew MK Chan, et al. Biologics. 2015;9:93-105. PMC4589126, Figure 1
Automatic matches of the figure's words to Homo sapiens gene names (unchecked): VEGFA, PGF, VEGFC, FLT1, KDR, FLT4, VEGFB, VEGFD

Caption: Strategies to inhibit VEGF pathway signaling.Notes: (A) anti-VEGF antibody (eg, bevacizumab); (B) anti-VEGFR-2 antibody (eg, ramucirumab); (C) soluble VEGF receptors (eg, aflibercept); and (D) VEGF receptor tyrosine kinase inhibitors (eg, sunitinib, sorafenib, regorafenib, apatinib [anti-VEGFR-2 TKI]).Abbreviations: Ab, antibody; TKI, tyrosine kinase inhibitor; VEGF, vascular endothelial growth factor; VEGFR, vascular endothelial growth factor receptor.
